Activation mechanism of miR-223 negative regulation of the TLR4/MyD88-NFKB signaling pathway
Aerobic Exercise Inhibits CUMS-Depressed Mice Hippocampal Inflammatory Response via Activating Hippocampal miR-223/TLR4/MyD88-NF-κB Pathway. Honglin Qu, et al. Int J Environ Res Public Health. 2020 Apr;17(8):2676. PMC7216071, F8

The activation mechanism of miR-223 negative regulation of the TLR4/MyD88-NF-κB signaling pathway.

Automatic matches of the figure's words to Homo sapiens gene names (unchecked): MYD88, NLRP3, IL1B
